Compound: Capsaicin
KEGG compound C06866

[Properties]
* Formula: C18H27NO3
* Exact mass: 305.1991
* Mol weight: 305.41

[Reactions]
* (6E)-8-Methylnon-6-enoyl-CoA + Vanillylamine <=> Capsaicin + CoA (R12626, EC 2.3.2.35)

[Pathways]
* Biosynthesis of various alkaloids (map00996)
* Biosynthesis of plant secondary metabolites (map01060)
* Biosynthesis of alkaloids derived from shikimate pathway (map01063)
* Metabolic pathways (map01100)
* Biosynthesis of secondary metabolites (map01110)
* Inflammatory mediator regulation of TRP channels (map04750)

[Classification]
* Lipids > FA  Fatty acyls > FA08 Fatty amides > FA0802 N-acyl amines
* Phytochemical compounds > Amino acid related compounds > Others > Capsaicinoids and derivatives
* Secondary metabolites in pathway maps [br08011.html] > Biosynthetic pathways and modules of secondary metabolites

[Comment]
* Same as: D00250

[Cross-references]
* CAS: 404-86-4
* PubChem: 9083
* ChEBI: 3374
* LIPIDMAPS: LMFA08020085
* PDB-CCD: 4DY[PDBj]
* NIKKAJI: J1.529F
